GSK3B: innate immunity interactions
Curated in InnateDB. Organism: Homo sapiens.

GSK3B and PIN1 physically associate with CTNNB1 (physical association). coimmunoprecipitation, epithelial cell, cervical cancer cell line, PMID 11533658
GSK3B physically associates with ZFPM1 (physical association). coimmunoprecipitation, epithelial cell, embryonic kidney cell line, PMID 21988832
GSK3B, PPP3CB, PPP2R4 forms a complex (complex assembly). anti bait coimmunoprecipitation, epithelial cell, neuroblastoma cell line, PMID 19659461
PIN1 physically associates with GSK3B (physical association). coimmunoprecipitation, epithelial cell, brain cancer cell line, PMID 22184106
PPP3CB dephosphorylates GSK3B (dephosphorylation reaction; GSK3B as enzyme target, PPP3CB as enzyme). enzymatic study, PMID 19659461
PPP3CB physically associates with GSK3B (physical association). anti bait coimmunoprecipitation, epithelial cell, neuroblastoma cell line, PMID 19659461